Megf8 (MGI:MGI:2446294)
GO-CAM causal activity model. Organism: Mus musculus.

Annotated activities:
- Megf8 acts causally upstream of or within not epithelial cilium movement involved in determination of left/right asymmetry (occurs in trachea epithelium) [mutant phenotype: PMID 18043505]
- Megf8 acts causally upstream of or within coronary vasculature development [mutant phenotype: PMID 25807483]
- Megf8 acts causally upstream of or within obsolete nodal signaling pathway involved in determination of lateral mesoderm left/right asymmetry [sequence orthology: PMID 19218456]
- Megf8 acts causally upstream of or within determination of digestive tract left/right asymmetry [sequence orthology: PMID 19218456]
- Megf8 has no recorded molecular function [no data found: GO_REF:0000015]
- Megf8 acts causally upstream of or within determination of heart left/right asymmetry [sequence orthology: PMID 19218456]
- Megf8 acts causally upstream of or within determination of left/right symmetry [mutant phenotype: PMID 25807483]
Other statements:
- Megf8 (located in not membrane (part of fibroblast)) [direct assay: PMID 19218456]
- Megf8 (located in nucleus (part of fibroblast)) [direct assay: PMID 19218456]